Reactions of EC class 7.4.2 outside named pathways (BKMS-react)

1. ATP + H2O + glycine betaine/out = ADP + phosphate + glycine betaine/in
   enzyme: ABC-type polar-amino-acid transporter (EC 7.4.2.1)
   note: natural substrates
   ids: MetaCyc TRANS-RXN-283; BRENDA BS141439
2. GSH/in + ATP + H2O = GSH/out + ADP + phosphate
   enzyme: ABC-type glutathione transporter (EC 7.4.2.10); ABC-type oligopeptide transporter (EC 7.4.2.6)
   note: natural substrates
   ids: MetaCyc RXN0-11,RXN0-21; BRENDA BS141495
3. ATP + H2O + His/out = ADP + phosphate + His/in
   enzyme: ABC-type polar-amino-acid transporter (EC 7.4.2.1); ABC-type nonpolar-amino-acid transporter (EC 7.4.2.2)
   note: natural substrates
   ids: MetaCyc ABC-14-RXN; BRENDA BS165499
4. ATP + H2O + Pro/out = ADP + phosphate + Pro/in
   enzyme:  (EC 7.4.2); ABC-type polar-amino-acid transporter (EC 7.4.2.1); ABC-type nonpolar-amino-acid transporter (EC 7.4.2.2)
   note: natural substrates
   ids: MetaCyc ABC-26-RXN; BRENDA BS165500
5. ATP + H2O + L-Arg/out = ADP + phosphate + L-Arg/in
   enzyme: ABC-type polar-amino-acid transporter (EC 7.4.2.1); ABC-type nonpolar-amino-acid transporter (EC 7.4.2.2); ABC-type oligopeptide transporter (EC 7.4.2.6)
   note: natural substrates
   ids: MetaCyc ABC-4-RXN; BRENDA BS165507
6. ATP + H2O + L-Lys/out = ADP + phosphate + L-Lys/in
   enzyme: ABC-type polar-amino-acid transporter (EC 7.4.2.1); ABC-type nonpolar-amino-acid transporter (EC 7.4.2.2)
   note: natural substrates
   ids: MetaCyc ABC-3-RXN; BRENDA BS165508
7. ATP + H2O + L-Orn/out = ADP + phosphate + L-Orn/in
   enzyme: ABC-type polar-amino-acid transporter (EC 7.4.2.1)
   note: natural substrates
   ids: MetaCyc ABC-37-RXN; BRENDA BS165509
8. ATP + H2O + L-glutamate/out = ADP + phosphate + L-glutamate/in
   enzyme: ABC-type polar-amino-acid transporter (EC 7.4.2.1); ABC-type nonpolar-amino-acid transporter (EC 7.4.2.2)
   note: natural substrates
   ids: MetaCyc ABC-13-RXN; BRENDA BS372460
9. ATP + H2O + L-leucine/out = ADP + phosphate + L-leucine/in
   enzyme: ABC-type polar-amino-acid transporter (EC 7.4.2.1); ABC-type nonpolar-amino-acid transporter (EC 7.4.2.2)
   note: natural substrates
   ids: MetaCyc ABC-35-RXN; BRENDA BS372462
10. ATP + H2O + L-cysteine/out = ADP + phosphate + L-cysteine/in
   enzyme:  (EC 7.4.2); ABC-type polar-amino-acid transporter (EC 7.4.2.1)
   note: natural substrates
   ids: MetaCyc RXN0-3; BRENDA BS388056
11. ATP + H2O + L-glutamine/out = ADP + phosphate + L-glutamine/in
   enzyme: ABC-type polar-amino-acid transporter (EC 7.4.2.1); ABC-type nonpolar-amino-acid transporter (EC 7.4.2.2)
   note: natural substrates
   ids: MetaCyc ABC-12-RXN; BRENDA BS388057
12. ATP + H2O + L-methionine/out = ADP + phosphate + L-methionine/in
   enzyme: ABC-type polar-amino-acid transporter (EC 7.4.2.1); ABC-type methionine transporter (EC 7.4.2.11)
   note: natural substrates
   ids: MetaCyc RXN0-4522; BRENDA BS388058
13. ATP + H2O + L-Asp/out = ADP + phosphate + L-Asp/in
   enzyme: ABC-type polar-amino-acid transporter (EC 7.4.2.1); ABC-type nonpolar-amino-acid transporter (EC 7.4.2.2)
   note: natural substrates
   ids: MetaCyc TRANS-RXN0-222; BRENDA BS394742
14. ATP + H2O + phenylalanine/out = ADP + phosphate + phenylalanine/in
   enzyme: ABC-type polar-amino-acid transporter (EC 7.4.2.1); ABC-type nonpolar-amino-acid transporter (EC 7.4.2.2)
   note: natural substrates
   ids: MetaCyc TRANS-RXN-312; BRENDA BS394754
15. ATP + H2O + L-valine/out = ADP + phosphate + L-valine/in
   enzyme: ABC-type nonpolar-amino-acid transporter (EC 7.4.2.2)
   note: natural substrates
   ids: MetaCyc ABC-36-RXN; BRENDA BS420336
16. ATP + H2O + L-Ala-gamma-D-Glu-meso-diaminopimelic acid/in = ADP + phosphate + L-Ala-gamma-D-Glu-meso-diaminopimelic acid/out
   enzyme: bacterial ABC-type protein transporter (EC 7.4.2.5); ABC-type oligopeptide transporter (EC 7.4.2.6)
   note: natural substrates
   ids: MetaCyc TRANS-RXN0-268; BRENDA BS432694
17. H2O + polar amino acid + ATP = phosphate + polar amino acid + ADP
   enzyme: ABC-type polar-amino-acid transporter (EC 7.4.2.1)
   note: natural substrates, generic
   ids: MetaCyc 3.6.3.21-RXN
18. non-polar amino acid + H2O + ATP = non-polar amino acid + phosphate + ADP
   enzyme: ABC-type nonpolar-amino-acid transporter (EC 7.4.2.2)
   note: natural substrates, generic
   ids: MetaCyc 3.6.3.22-RXN
19. oligopeptide + H2O + ATP = oligopeptide + phosphate + ADP + H+
   enzyme: ABC-type oligopeptide transporter (EC 7.4.2.6)
   note: natural substrates, generic, polymer
   ids: MetaCyc 3.6.3.23-RXN
20. antigen peptide + H2O + ATP = antigen peptide + phosphate + ADP + H+
   enzyme: ABC-type antigen peptide transporter (EC 7.4.2.14)
   note: natural substrates, generic, protein
   ids: MetaCyc 3.6.3.43-RXN
21. alpha factor + H2O + ATP = alpha factor + phosphate + ADP
   enzyme: ABC-type alpha-factor-pheromone transporter (EC 7.4.2.7)
   note: natural substrates, protein
   ids: MetaCyc 3.6.3.48-RXN
22. protein + ATP + H2O = protein + ADP + phosphate + H+
   enzyme: protein-secreting ATPase (EC 7.4.2.8); mitochondrial protein-transporting ATPase (EC 7.4.2.3); chloroplast protein-transporting ATPase (EC 7.4.2.4)
   note: natural substrates, protein
   ids: MetaCyc 3.6.3.50-RXN,3.6.3.51-RXN,3.6.3.52-RXN
23. ATP + L-isoleucine + H2O = ADP + phosphate + L-isoleucine + H+
   enzyme: ABC-type nonpolar-amino-acid transporter (EC 7.4.2.2)
   note: natural substrates
   ids: MetaCyc ABC-15-RXN
24. ATP + dipeptide + H2O = ADP + phosphate + dipeptide + H+
   enzyme: ABC-type dipeptide transporter (EC 7.4.2.9)
   note: natural substrates, generic
   ids: MetaCyc ABC-8-RXN
25. protein + H2O + ATP = protein + phosphate + ADP + H+
   enzyme: bacterial ABC-type protein transporter (EC 7.4.2.5)
   note: natural substrates, protein
   ids: MetaCyc RXN-20761
26. D-cystine + ATP + H2O = D-cystine + ADP + phosphate + H+
   enzyme: ABC-type cystine transporter (EC 7.4.2.12)
   note: natural substrates
   ids: MetaCyc TRANS-RXN-290
27. ATP + meso-diaminopimelate + H2O = ADP + meso-diaminopimelate + phosphate + H+
   enzyme:  (EC 7.4.2)
   note: natural substrates
   ids: MetaCyc TRANS-RXN-291
28. cystine + ATP + H2O = cystine + ADP + phosphate + H+
   enzyme: ABC-type cystine transporter (EC 7.4.2.12)
   note: natural substrates
   ids: MetaCyc TRANS-RXN-331
29. ATP + H2O + L-tyrosine = ADP + phosphate + L-tyrosine + H+
   enzyme: ABC-type tyrosine transporter (EC 7.4.2.13)
   note: natural substrates
   ids: MetaCyc TRANS-RXN-390
30. type III effector protein + ATP + H2O = type III effector protein + ADP + phosphate + H+
   enzyme: protein-secreting ATPase (EC 7.4.2.8)
   note: natural substrates, protein
   ids: MetaCyc TRANS-RXN-472
31. type IV effector protein + ATP + H2O = type IV effector protein + ADP + phosphate + H+
   enzyme: protein-secreting ATPase (EC 7.4.2.8)
   note: natural substrates, protein
   ids: MetaCyc TRANS-RXN-477
32. type II secretion system substrate + ATP + H2O = type II secretion system substrate + ADP + phosphate + H+
   enzyme: protein-secreting ATPase (EC 7.4.2.8)
   note: natural substrates
   ids: MetaCyc TRANS-RXN-510
33. H2O + ATP + D-methionine = phosphate + ADP + D-methionine + H+
   enzyme: ABC-type methionine transporter (EC 7.4.2.11)
   note: natural substrates
   ids: MetaCyc TRANS-RXN0-202
34. ATP + L-djenkolate + H2O = ADP + L-djenkolate + phosphate + H+
   enzyme:  (EC 7.4.2)
   note: natural substrates
   ids: MetaCyc TRANS-RXN0-508
35. ATP + lanthionine + H2O = ADP + lanthionine + phosphate + H+
   enzyme:  (EC 7.4.2)
   note: natural substrates
   ids: MetaCyc TRANS-RXN0-513
36. L-cystine + ATP + H2O = L-cystine + phosphate + H+ + ADP
   enzyme: ABC-type cystine transporter (EC 7.4.2.12)
   note: natural substrates
   ids: MetaCyc TRANS-RXN0-593
37. ATP + L,L-homocystine + H2O = ADP + L,L-homocystine + phosphate + H+
   enzyme:  (EC 7.4.2)
   note: natural substrates
   ids: MetaCyc TRANS-RXN0-617
38. type I secretion system substrate + ATP + H2O = type I secretion system substrate + ADP + phosphate + H+
   enzyme: protein-secreting ATPase (EC 7.4.2.8)
   note: natural substrates
   ids: MetaCyc TRANS-RXN2G6Z-72
39. GTP + H2O + antigen peptide[side 1] = GDP + phosphate + antigen peptide[side 2]
   enzyme: ABC-type antigen peptide transporter (EC 7.4.2.14)
   note: natural substrates, generic
   ids: BRENDA BS458642
40. ATP + H2O + L-tyrosinyl-[tyrosine-binding protein][side 1] = ADP + phosphate + L-tyrosine[side 2] + [tyrosine-binding protein][side 1]
   enzyme: ABC-type tyrosine transporter (EC 7.4.2.13)
   note: natural substrates
   ids: BRENDA BR52867
41. ATP + H2O + delta-aminolevulinic acid-[dipeptide-binding protein DppA][side 1] = ADP + phosphate + delta-aminolevulinic acid[side 2] + [dipeptide-binding protein DppA][side 1]
   enzyme: ABC-type dipeptide transporter (EC 7.4.2.9)
   note: natural substrates
   ids: BRENDA BS446147
42. ATP + H2O + L-tryptophan-[L-tryptophan-binding protein][side 1] = ADP + phosphate + L-tryptophan[side 2] + [L-tryptophan-binding protein][side 1]
   enzyme: ABC-type nonpolar-amino-acid transporter (EC 7.4.2.2)
   note: natural substrates
   ids: BRENDA BS444238
43. ATP + H2O + L-arginine-[L-arginine -binding protein][side 1] = ADP + phosphate + L-arginine[side 2] + [L-arginine-binding protein][side 1]
   enzyme: ABC-type polar-amino-acid transporter (EC 7.4.2.1)
   note: natural substrates
   ids: BRENDA BS444230
44. ATP + H2O + L-arginine-[L-arginine-binding protein][side 1] = ADP + phosphate + L-arginine[side 2] + [L-arginine-binding protein][side 1]
   enzyme: ABC-type polar-amino-acid transporter (EC 7.4.2.1)
   note: natural substrates
   ids: BRENDA BS444231
45. ATP + H2O + L-leucine-[L-leucine-binding protein][side 1] = ADP + phosphate + L-leucine[side 2] + [L-leucine-binding protein][side 1]
   enzyme: ABC-type nonpolar-amino-acid transporter (EC 7.4.2.2)
   note: natural substrates
   ids: BRENDA BS444236
46. ATP + H2O + muramyl dipeptide/in = ADP + phosphate + muramyl dipeptide/out
   enzyme: bacterial ABC-type protein transporter (EC 7.4.2.5)
   note: natural substrates
   ids: BRENDA BS432699
47. ATP + H2O + alpha-factor/in = ADP + phosphate + alpha-factor/out
   enzyme: ABC-type alpha-factor-pheromone transporter (EC 7.4.2.7)
   note: natural substrates
   ids: BRENDA BS141530
48. ATP + H2O + nonpolar amino acid/out = ADP + phosphate + nonpolar amino acid/in
   enzyme: ABC-type nonpolar-amino-acid transporter (EC 7.4.2.2)
   note: natural substrates, generic
   ids: BRENDA BS190113
49. ATP + H2O + L-proline-[L-proline-binding protein][side 1] = ADP + phosphate + L-proline[side 2] + [L-proline-binding protein][side 1]
   enzyme: ABC-type nonpolar-amino-acid transporter (EC 7.4.2.2)
   note: natural substrates
   ids: BRENDA BS444237
50. ATP + H2O + oligopeptide/out = ADP + phosphate + oligopeptide/in
   enzyme: ABC-type oligopeptide transporter (EC 7.4.2.6)
   note: natural substrates, polymer
   ids: BRENDA BS165511
51. ATP + H2O + olipopeptide/out = ADP + phosphate + oligopeptide/in
   enzyme: ABC-type oligopeptide transporter (EC 7.4.2.6)
   note: natural substrates, generic, polymer
   ids: BRENDA BS394752
52. ATP + H2O + L-asparagine-[L-asparagine-binding protein][side 1] = ADP + phosphate + L-asparagine[side 2] + [L-asparagine-binding protein][side 1]
   enzyme: ABC-type polar-amino-acid transporter (EC 7.4.2.1)
   note: natural substrates
   ids: BRENDA BS444232
53. ATP + H2O + L-histidine-[L-histidine-binding protein][side 1] = ADP + phosphate + L-histidine[side 2] + [L-histidine-binding protein][side 1]
   enzyme: ABC-type polar-amino-acid transporter (EC 7.4.2.1)
   note: natural substrates
   ids: BRENDA BS444235
54. ATP + H2O + L-glutamate-[L-glutamate-binding protein][side 1] = ADP + phosphate + L-glutamate[side 2] + [L-glutamate-binding protein][side 1]
   enzyme: ABC-type polar-amino-acid transporter (EC 7.4.2.1)
   note: natural substrates
   ids: BRENDA BS444233
55. ATP + H2O + bradykinin/out = ADP + phosphate + bradykinin/in
   enzyme: ABC-type oligopeptide transporter (EC 7.4.2.6)
   note: natural substrates
   ids: BRENDA BS383074
56. ATP + H2O + D-cystine-[cystine-binding protein][side 1] = ADP + phosphate + D-cystine[side 2] + [cystine-binding protein][side 1]
   enzyme: ABC-type cystine transporter (EC 7.4.2.12)
   note: natural substrates
   ids: BRENDA BR52765
57. ATP + H2O + D-cystine-[cystine-binding protein](side 1) = ADP + phosphate + D-cystine(side 2) + [cystine-binding protein](side 1)
   enzyme: ABC-type cystine transporter (EC 7.4.2.12)
   note: natural substrates
   ids: BRENDA BS446132
58. ATP + H2O + glutathione-[glutathione-binding protein][side 1] = ADP + phosphate + glutathione[side 2] + [glutathione-binding protein][side 1]
   enzyme: ABC-type glutathione transporter (EC 7.4.2.10)
   note: natural substrates
   ids: BRENDA BR52761
59. ATP + H2O + formyl-methionyl-leucine-phenylalanine/in = ADP + phosphate + formyl-methionyl-leucine-phenylalanine/out
   enzyme: bacterial ABC-type protein transporter (EC 7.4.2.5)
   note: natural substrates
   ids: BRENDA BS432691
60. ATP + H2O + protein/out = ADP + phosphate + protein/in
   enzyme: mitochondrial protein-transporting ATPase (EC 7.4.2.3); bacterial ABC-type protein transporter (EC 7.4.2.5)
   note: natural substrates
   ids: BRENDA BS372467
61. ATP + H2O + protein/in = ADP + phosphate + protein/out
   enzyme: bacterial ABC-type protein transporter (EC 7.4.2.5)
   note: natural substrates
   ids: BRENDA BS141482
62. ATP + H2O + aerolysin/in = ADP + phosphate + aerolysin/out
   enzyme: bacterial ABC-type protein transporter (EC 7.4.2.5)
   note: natural substrates
   ids: BRENDA BS141481
63. ATP + H2O + alpha-haemolysin/in = ADP + phosphate + alpha-haemolysin/out
   enzyme: bacterial ABC-type protein transporter (EC 7.4.2.5)
   note: natural substrates
   ids: BRENDA BS141478
64. ATP + H2O + hemoprotein HasA/in = ADP + phosphate + hemoprotein HasA/out
   enzyme: bacterial ABC-type protein transporter (EC 7.4.2.5)
   note: natural substrates
   ids: BRENDA BS141484
65. ATP + H2O + lactococcin G/in = ADP + phosphate + lactococcin G/out
   enzyme: bacterial ABC-type protein transporter (EC 7.4.2.5)
   note: natural substrates
   ids: BRENDA BS141480
66. ATP + H2O + lactococcin/in = ADP + phosphate + lactococcin/out
   enzyme: bacterial ABC-type protein transporter (EC 7.4.2.5)
   note: natural substrates
   ids: BRENDA BS141477
67. ATP + H2O + lacticin 481/in = ADP + phosphate + lacticin 481/out
   enzyme: bacterial ABC-type protein transporter (EC 7.4.2.5)
   note: natural substrates
   ids: BRENDA BS141479
68. ATP + H2O + major histocompatibility complex class I molecules/in = ADP + phosphate + major histocompatibility complex class I molecules/out
   enzyme: bacterial ABC-type protein transporter (EC 7.4.2.5)
   note: natural substrates
   ids: BRENDA BS141485
69. ATP + H2O + metalloprotease/in = ADP + phosphate + metalloprotease/out
   enzyme: bacterial ABC-type protein transporter (EC 7.4.2.5)
   note: natural substrates
   ids: BRENDA BS141483
70. ATP + H2O + subtilisin/in = ADP + phosphate + subtilisin/out
   enzyme: bacterial ABC-type protein transporter (EC 7.4.2.5)
   note: natural substrates
   ids: BRENDA BS141476
71. HopB1/in + ATP + H2O = HopB1/out + ADP + phosphate
   enzyme: protein-secreting ATPase (EC 7.4.2.8)
   note: natural substrates
   ids: BRENDA BS383197
72. HopPtoN/in + ATP + H2O = HopPtoN/out + ADP + phosphate
   enzyme: protein-secreting ATPase (EC 7.4.2.8)
   note: natural substrates
   ids: BRENDA BS383198
73. HrpJ/in + ATP + H2O = HrpJ/out + ADP + phosphate
   enzyme: protein-secreting ATPase (EC 7.4.2.8)
   note: natural substrates
   ids: BRENDA BS383199
74. HrpK/in + ATP + H2O = HrpK/out + ADP + phosphate
   enzyme: protein-secreting ATPase (EC 7.4.2.8)
   note: natural substrates
   ids: BRENDA BS383200
75. ATP + H2O + amino acid/out = ADP + phosphate + amino acid/in
   enzyme: ABC-type polar-amino-acid transporter (EC 7.4.2.1)
   note: natural substrates, generic
   ids: BRENDA BS394732
76. ATP + H2O + acidic amino acid/out = ADP + phosphate + acidic amino acid/in
   enzyme: ABC-type polar-amino-acid transporter (EC 7.4.2.1)
   note: natural substrates, generic
   ids: BRENDA BS394730
77. ATP + H2O + Msmeg1704 in = ADP + phosphate + Msmeg1704 out
   enzyme: bacterial ABC-type protein transporter (EC 7.4.2.5)
   note: natural substrates
   ids: BRENDA BS394748
78. ATP + H2O + Msmeg1704/in = ADP + phosphate + Msmeg1704/out
   enzyme: bacterial ABC-type protein transporter (EC 7.4.2.5)
   note: natural substrates
   ids: BRENDA BS394749
79. ATP + H2O + Msmeg1712/in = ADP + phosphate + Msmeg1712/out
   enzyme: bacterial ABC-type protein transporter (EC 7.4.2.5)
   note: natural substrates
   ids: BRENDA BS394750
80. ATP + H2O + glycine/out = ADP + phosphate + glycine/in
   enzyme: ABC-type polar-amino-acid transporter (EC 7.4.2.1); ABC-type nonpolar-amino-acid transporter (EC 7.4.2.2)
   note: natural substrates
   ids: BRENDA BS394740
81. ATP + H2O + nonpolar amino acid-[nonpolar amino acid-binding protein][side 1] = ADP + phosphate + nonpolar amino acid[side 2] + [nonpolar amino acid-binding protein][side 1]
   enzyme: ABC-type nonpolar-amino-acid transporter (EC 7.4.2.2)
   note: natural substrates, generic
   ids: BRENDA BR29539
82. ATP + H2O + polar amino acid-[polar amino acid-binding protein][side 1] = ADP + phosphate + polar amino acid[side 2] + [polar amino acid-binding protein][side 1]
   enzyme: ABC-type polar-amino-acid transporter (EC 7.4.2.1)
   note: natural substrates, generic
   ids: BRENDA BR26129
83. ATP + H2O + a dipeptide-[dipeptide-binding protein][side 1] = ADP + phosphate + a dipeptide[side 2] + [dipeptide-binding protein][side 1]
   enzyme: ABC-type dipeptide transporter (EC 7.4.2.9)
   note: natural substrates, generic
   ids: BRENDA BR52555
84. ATP + H2O + alpha-factor[side 1] = ADP + phosphate + alpha-factor[side 2]
   enzyme: ABC-type alpha-factor-pheromone transporter (EC 7.4.2.7)
   note: natural substrates, generic
   ids: BRENDA BR22802
85. ATP + H2O + cellular protein[side 1] = ADP + phosphate + cellular protein[side 2]
   enzyme: protein-secreting ATPase (EC 7.4.2.8)
   note: natural substrates
   ids: BRENDA BR52549
86. ATP + H2O + chloroplast-protein[side 1] = ADP + phosphate + chloroplast-protein[side 2]
   enzyme: chloroplast protein-transporting ATPase (EC 7.4.2.4)
   note: natural substrates
   ids: BRENDA BR52551
87. ATP + H2O + mitochondrial-protein[side 1] = ADP + phosphate + mitochondrial-protein[side 2]
   enzyme: mitochondrial protein-transporting ATPase (EC 7.4.2.3)
   note: natural substrates
   ids: BRENDA BR52550
88. ATP + H2O + oligopeptide-[oligopeptide-binding protein][side 1] = ADP + phosphate + oligopeptide[side 2] + [oligopeptide-binding protein][side 1]
   enzyme: ABC-type oligopeptide transporter (EC 7.4.2.6)
   note: natural substrates, generic
   ids: BRENDA BR26130
89. ATP + H2O + protein[side 1] = ADP + phosphate + protein[side 2]
   enzyme: bacterial ABC-type protein transporter (EC 7.4.2.5)
   note: natural substrates
   ids: BRENDA BR22799
90. ATP + H2O + unpolar amino acid-[unpolar amino acid-binding protein][side 1] = ADP + phosphate + unpolar amino acid[side 2] + [unpolar amino acid-binding protein][side 1]
   enzyme: ABC-type nonpolar-amino-acid transporter (EC 7.4.2.2)
   note: natural substrates, generic
   ids: BRENDA BS444261
91. ATP + H2O + a tripeptide-[tripeptide-binding protein][side 1] = ADP + phosphate + a tripeptide[side 2] + [tripeptide-binding protein][side 1]
   enzyme: ABC-type dipeptide transporter (EC 7.4.2.9)
   note: natural substrates, generic
   ids: BRENDA BS446117
92. ATP + H2O + cholera toxin[side 1] = ADP + phosphate + cholera toxin[side 2]
   enzyme: protein-secreting ATPase (EC 7.4.2.8)
   note: natural substrates
   ids: BRENDA BS446124
93. ATP + H2O + heat shock protein 70[side 1] = ADP + phosphate + heat shock protein 70[side 2]
   enzyme: mitochondrial protein-transporting ATPase (EC 7.4.2.3); chloroplast protein-transporting ATPase (EC 7.4.2.4)
   note: natural substrates
   ids: BRENDA BS446156
94. ATP + H2O + D-methionine-[methionine-binding protein][side 1] = ADP + phosphate + D-methionine[side 2] + [methionine-binding protein][side 1]
   enzyme: ABC-type methionine transporter (EC 7.4.2.11)
   note: natural substrates
   ids: BRENDA BR52763
95. ATP + H2O + antigen peptide[side 1] = ADP + phosphate + antigen peptide[side 2]
   enzyme: ABC-type antigen peptide transporter (EC 7.4.2.14)
   note: natural substrates, generic
   ids: BRENDA BR53262
96. ATP + H2O + L-methionine-[methionine-binding protein][side 1] = ADP + phosphate + L-methionine[side 2] + [methionine-binding protein][side 1]
   enzyme: ABC-type methionine transporter (EC 7.4.2.11)
   note: natural substrates
   ids: BRENDA BR52762
97. ATP + H2O + phosphinotricyl-alanyl-alanine/out = ADP + phosphate + phosphinotricyl-alanyl-alanine/in
   enzyme: ABC-type oligopeptide transporter (EC 7.4.2.6)
   note: natural substrates
   ids: BRENDA BS383079
98. ATP + H2O + serine/out = ADP + phosphate + serine/in
   enzyme: ABC-type nonpolar-amino-acid transporter (EC 7.4.2.2)
   note: natural substrates
   ids: BRENDA BS394760
99. ATP + H2O + L-cystine-[cystine-binding protein][side 1] = ADP + phosphate + L-cystine[side 2] + [cystine-binding protein][side 1]
   enzyme: ABC-type cystine transporter (EC 7.4.2.12)
   note: natural substrates
   ids: BRENDA BR52764
100. ATP + H2O + L-cystine-[cystine-binding protein TcyA](side 1) = ADP + phosphate + L-cystine(side 2) + [cystine-binding protein TcyA](side 1)
   enzyme: ABC-type cystine transporter (EC 7.4.2.12)
   note: natural substrates
   ids: BRENDA BS446161
101. ATP + H2O + L-cystine-[cystine-binding protein](side 1) = ADP + phosphate + L-cystine(side 2) + [cystine-binding protein](side 1)
   enzyme: ABC-type cystine transporter (EC 7.4.2.12)
   note: natural substrates
   ids: BRENDA BS446162
102. ATP + H2O + L-glutamine-[L-glutamine-binding protein][side 1] = ADP + phosphate + L-glutamine[side 2] + [L-glutamine-binding protein][side 1]
   enzyme: ABC-type polar-amino-acid transporter (EC 7.4.2.1)
   note: natural substrates
   ids: BRENDA BS444234